Delta1-Pyrroline-5-carboxylate
KEGG compound C04322
Also called: 3,4-Dihydro-2H-pyrrole-2-carboxylate

Properties:
  Formula: C5H7NO2
  Exact mass: 113.0477
  Mol weight: 113.11

Reactions:
  L-Ornithine + 2-Oxoglutarate <=> Delta1-Pyrroline-5-carboxylate + L-Glutamate + H2O (R00668, EC 2.6.1.13)

Cross-references:
  CAS: 2906-39-0
  PubChem: 6977
  ChEBI: 1372 15893
  KNApSAcK: C00007606
  J-GLOBAL: J426.575K
